nitecapone
Bos taurus, Comparative Toxicogenomics Database, MeSH C057364

Interactions in context:
- nitecapone inhibits the reaction [perhydroxyl radical results in decreased activity of ALPI protein] (PMID 17705259)
- nitecapone inhibits the reaction [Reactive Oxygen Species results in decreased activity of ALPI protein] (PMID 17705259)
